STAG3L3 (Homo sapiens): relations recorded in Comparative Toxicogenomics Database

STAG3L3 is affected by 2,2',5,5'-tetrachlorobiphenyl [PMID 36804509]; aflatoxin B1 [PMID 27153756]; atrazine [PMID 22378314]; benzo[a]pyrene [PMID 32234424]; cisplatin [PMID 27392435]; cyclosporin A [PMID 27989131]; dicrotophos [PMID 28302478]; temozolomide [PMID 31758290]; valproic acid [PMID 19101580].